Reaction: H2O + Gal-beta1->3GalNAc-beta1->3Gal-alpha1->4Gal-beta1->4Glc <-> D-Galactosyl-3-N-acetyl-beta-D-galactosamine + Gal-alpha1->4Gal-beta1->4Glc (SABIO-RK)

Bifidobacterium bifidum: lacto-N-biosidase (EC 3.2.1.140), lnbB (B3TLD6). Source: Novel substrate specificities of two lacto-N-biosidases towards β-linked galacto-N-biose-containing oligosaccharides of globo H, Gb5, and GA1 (PMID 25839135).
  - Gal-beta1->3GalNAc-beta1->3Gal-alpha1->4Gal-beta1->4Glc + H2O => Gal-alpha1->4Gal-beta1->4Glc + D-Galactosyl-3-N-acetyl-beta-D-galactosamine; rate law Michaelis-Menten; recombinant; 30 °C; kcat 0.029 s^-1, concentration(unknown compound) 1 to 2 mg/ml, Km(Gal-beta1->3GalNAc-beta1->3Gal-alpha1->4Gal-beta1->4Glc) 0.0033 M, kcat/Km(Gal-beta1->3GalNAc-beta1->3Gal-alpha1->4Gal-beta1->4Glc) 8.8 M^-1 s^-1
Bifidobacterium longum: lacto-N-biosidase (EC 3.2.1.140), lnbX (P0DW93). Source: Novel substrate specificities of two lacto-N-biosidases towards β-linked galacto-N-biose-containing oligosaccharides of globo H, Gb5, and GA1 (PMID 25839135).
  - Gal-beta1->3GalNAc-beta1->3Gal-alpha1->4Gal-beta1->4Glc + H2O => D-Galactosyl-3-N-acetyl-beta-D-galactosamine + Gal-alpha1->4Gal-beta1->4Glc; rate law Michaelis-Menten; recombinant; 30 °C; kcat/Km(Gal-beta1->3GalNAc-beta1->3Gal-alpha1->4Gal-beta1->4Glc) 340 M^-1 s^-1, concentration(unknown compound) 0.05 to 0.06 mg/ml, Km(Gal-beta1->3GalNAc-beta1->3Gal-alpha1->4Gal-beta1->4Glc) 0.0025 M, kcat 0.84 s^-1